A biosynthetic gene cluster
Organism: Anabaena sp. UHCC 0451 (NCBI taxon 2055235)
Biosynthetic class: PKS
Locus: KY767986.1
Annotation: completeness unknown, quality questionable.

Genes, in cluster order
- ATX68106.1 (298 aa, - strand): phytanoyl-CoA dioxygenase. predicted role: biosynthetic, additional; domains PhyH
- ATX68107.1 (310 aa, - strand): phytanoyl-CoA dioxygenase. predicted role: biosynthetic, additional; domains PhyH
- scpG (ATX68108.1; 458 aa, - strand): cytochrome P450. predicted role: biosynthetic, additional; domains p450
- scpF (ATX68109.1; 7957 aa, - strand): malonyl CoA-acyl carrier protein transacylase. predicted role: biosynthetic; domain order PKS_DH2 - PP-binding - PKS_KS(Trans-AT-KS) - Trans-AT_docking - PKS_DH2 - PS - PKS_KR - PP-binding - PKS_KS(Trans-AT-KS) - Trans-AT_docking - PKS_KR - ACP - PKS_KS(Trans-AT-KS) - Trans-AT_docking - PKS_DH2 - PKS_KR - cMT - PKS_PP - PKS_KS(Trans-AT-KS) - Trans-AT_docking - PKS_DH2 - PKS_KR - PP-binding - PKS_KS(Trans-AT-KS) - Trans-AT_docking - PP-binding - Thioesterase
- scpE (ATX68110.1; 10337 aa, - strand): malonyl CoA-acyl carrier protein transacylase. predicted role: biosynthetic; domain order cMT - PP-binding - PKS_KS(Trans-AT-KS) - Trans-AT_docking - PKS_KR - cMT - PP-binding - PKS_KS(Trans-AT-KS) - Trans-AT_docking - PKS_KR - PP-binding - PKS_KS(Trans-AT-KS) - Trans-AT_docking - PKS_KR - cMT - ACP_beta - ACP_beta - PKS_KS(Trans-AT-KS) - Trans-AT_docking - PKS_KR - PP-binding - PKS_KS(Trans-AT-KS) - Trans-AT_docking - oMT - PP-binding - PKS_KS(Trans-AT-KS) - Trans-AT_docking - PKS_KR - PKS_PP - PKS_KS(Trans-AT-KS) - Trans-AT_docking - PKS_KR - PP-binding - PKS_KS(Trans-AT-KS)
- scpD (ATX68111.1; 5040 aa, - strand): malonyl CoA-acyl carrier protein transacylase. predicted role: biosynthetic; domain order Trans-AT_docking - oMT - ACP - PKS_KS(Trans-AT-KS) - Trans-AT_docking - PP-binding - PKS_KS(Trans-AT-KS) - Trans-AT_docking - PKS_DH2 - PKS_KR - cMT - ACP - PKS_ER - PKS_KS(Trans-AT-KS) - Trans-AT_docking - PKS_DH2 - PKS_KR
- scpC (ATX68112.1; 4940 aa, - strand): malonyl CoA-acyl carrier protein transacylase. predicted role: biosynthetic; domain order nMT - AMP-binding - PP-binding - PKS_KS(Trans-AT-KS) - Trans-AT_docking - PKS_DH2 - ACP - ACP - PKS_KS(Trans-AT-KS) - Trans-AT_docking - PKS_KR - cMT - PKS_PP - PKS_KS(Trans-AT-KS)
- ATX68113.1 (1563 aa, + strand): hypothetical protein
- ATX68114.1 (1070 aa, + strand): malonyl CoA-acyl carrier protein transacylase. predicted role: biosynthetic; domain order PKS_KS(Trans-AT-KS) - PKS_AT - PKS_PP
- ATX68115.1 (1933 aa, + strand): malonyl CoA-acyl carrier protein transacylase. predicted role: biosynthetic; domain order PKS_KS(Hybrid-KS) - PKS_AT - oMT - PKS_KR - PKS_PP
- ATX68116.1 (2269 aa, + strand): malonyl CoA-acyl carrier protein transacylase. predicted role: biosynthetic; domain order PKS_KS(Hybrid-KS) - PKS_AT - PKS_KR - ACP - Thioesterase
- ATX68117.1 (319 aa, + strand): hypothetical protein
- ATX68118.1 (595 aa, - strand): ubiquinone biosynthesis monooxygenase UbiB
- scpA (ATX68119.1; 354 aa, - strand): malonyl CoA-acyl carrier protein transacylase. predicted role: biosynthetic, additional; domain order PKS_AT
- scpB (ATX68120.1; 290 aa, - strand): methyltransferase. predicted role: biosynthetic, additional; domain order oMT
- ATX68121.1 (420 aa, - strand): glycosyl transferase family 1. predicted role: biosynthetic, additional; domains Glycos_transf_1
- ATX68122.1 (103 aa, - strand): hypothetical protein
- ATX68123.1 (324 aa, - strand): 1,4-dihydroxy-2-naphthoyl-CoA synthase. predicted role: biosynthetic, additional; domain order ECH

References: PMID 29150506

This cluster makes scytophycin (MIBiG BGC0001772).

Compounds
- scytophycin: C46H75NO13, 849.5238 Da; SMILES C[C@H]1[C@@H](C[C@@H]([C@]2(CO2)[C@H](C[C@@H]3CC=C[C@H](O3)C[C@H]([C@H](/C=C(/C=C/C(=O)O[C@@H]1[C@@H](C)[C@H]([C@@H](C)CCC(=O)[C@H](C)[C@@H]([C@H](C)/C=C/N(C)C=O)OC)O)\C)O)OC)OC)OC)OC